Other reactions (part 21 of 36)

ModelSEED model template for mycobacteria. Each reaction is followed by the functional roles that bring it into a model.

1H-Phenalen-1-one, 2-methoxy-9-phenyl- => 2-hydroxy-9-phenyl-phenalen-1-one (rxn21582; gapfilling)
Spermidine + 3 Feruloyl-CoA => 3 CoA + 3 H+ + N1,N5,N10-Triferuloyl spermidine (rxn21584; gapfilling)
3 O2 + N1,N5,N10-Triferuloyl spermidine + 3 Donor-H2 <=> 3 H2O + N1,N5,N10-Tri-(hydroxyferuloyl)-spermidine + 3 Acceptor (rxn21587; gapfilling)
S-Adenosyl-L-methionine + N1,N5,N10-Tri-(hydroxyferuloyl)-spermidine <=> S-Adenosyl-homocysteine + H+ + N',N''-bis(5-hydroxyferuloyl)-N'''-sinapoylspermidine (rxn21588; gapfilling)
Benzoyl-CoA + 2-phenylethanol => CoA + 2-phenylethyl benzoate (rxn21590; gapfilling)
S-Adenosyl-L-methionine + Cl- <=> S-Adenosyl-homocysteine + Methyl chloride (rxn21591; gapfilling)
S-Adenosyl-L-methionine + HBr <=> S-Adenosyl-homocysteine + Methyl bromide (rxn21592; gapfilling)
H2O + Benzyl benzoate <=> H+ + Benzoate + Phenylcarbinol (rxn21595; gapfilling)
H2O + DIACYLGLYCEROL-PYROPHOSPHATE <=> Phosphate + 2 H+ + L-PHOSPHATIDATE (rxn21600; gapfilling)
Neryl diphosphate => PPi + (+)-2-carene (rxn21605; gapfilling)
beta-D-Glucose 6-phosphate + Oxidized-Factor-F420 <=> 6-phospho-D-glucono-1-5-lactone + Reduced-Factor-F420 (rxn21606; gapfilling)
2 GlcNAc-(1->4)-MurNAc(oyl-L-Ala-gamma-D-Glu-L-Lys-(Gly)5-D-Ala-D-Ala)-diphosphoundecaprenol <=> H+ + Bactoprenyl diphosphate + [N-acetylglucosamine-N-acetylmuramoyl-L-alanyl-D-glutamyl-L-lysyl-(Gly5)-D-alanyl-D-alanine]2 diphospho-undecaprenyl (rxn21612; gapfilling)
GlcNAc-(1->4)-MurNAc(oyl-L-Ala-gamma-D-iGln-L-Lys-D-Ala-D-Ala)-diphosphoundecaprenol + Charged-GLY-tRNAs <=> GlcNAc-(1->4)-MurNAc(oyl-L-Ala-gamma-D-iGln-L-Lys-(Gly)-D-Ala-D-Ala)-diphosphoundecaprenol + GLY-tRNAs (rxn21614; gapfilling)
GlcNAc-(1->4)-MurNAc(oyl-L-Ala-gamma-D-iGln-L-Lys-(Gly)-D-Ala-D-Ala)-diphosphoundecaprenol + 2 Charged-GLY-tRNAs <=> GlcNAc-(1->4)-MurNAc(oyl-L-Ala-gamma-D-iGln-L-Lys-(Gly)3-D-Ala-D-Ala)-diphosphoundecaprenol + 2 GLY-tRNAs (rxn21615; gapfilling)
GlcNAc-(1->4)-MurNAc(oyl-L-Ala-gamma-D-iGln-L-Lys-(Gly)3-D-Ala-D-Ala)-diphosphoundecaprenol + 2 Charged-GLY-tRNAs <=> GlcNAc-(1->4)-MurNAc(oyl-L-Ala-gamma-D-Glu-L-Lys-(Gly)5-D-Ala-D-Ala)-diphosphoundecaprenol + 2 GLY-tRNAs (rxn21616; gapfilling)
2 GlcNAc-(1->4)-MurNAc-pentapeptide-diphospho-decaprenol <=> H+ + (2Z,6Z,10Z,14Z,18Z,22Z,26Z,30Z,34E)-Decaprenyl diphosphate + [N-acetylglucosamine-N-acetylmuramoyl-L-alanyl-D-glutamyl-L-lysyl-D-alanyl-D-alanine]2 diphospho-decaprenyl (rxn21617; gapfilling)
2 H2O + [N-acetylglucosamine-N-acetylmuramoyl-L-alanyl-D-glutamyl-L-lysyl-D-alanyl-D-alanine]2 diphospho-undecaprenyl => 2 D-Alanine + Bactoprenyl diphosphate + a peptidoglycan with D,D cross-links (meso-diaminopimelate containing) (rxn21618; gapfilling)
L-Alanine + Glycerone-phosphate <=> Pyruvate + serinol phosphate (rxn21621; gapfilling)
H2O + serinol phosphate <=> Phosphate + 2-amino-1,3-propanediol (rxn21622; gapfilling)
N-acetylmuramoyl-L-alanyl-D-isoglutaminyl-N6-(L-alanyl)-L-lysyl-D-alanyl-D-alanine-diphosphoundecaprenyl-N-acetylglucosamine + Charged-ALA-tRNAs <=> ALA-tRNAs + UDP-N-acetylmuramoyl-L-alanyl-D-isglutaminyl-N6-(L-alanyl-L-alanyl)-L-lysyl-D-alanyl-D-alanine (rxn21623; gapfilling)
GlcNAc-(1->4)-MurNAc(oyl-L-Ala-gamma-D-iGln-L-Lys-D-Ala-D-Ala)-diphosphoundecaprenol + Charged-ALA-tRNAs <=> ALA-tRNAs + N-acetylmuramoyl-L-alanyl-D-isoglutaminyl-N6-(L-alanyl)-L-lysyl-D-alanyl-D-alanine-diphosphoundecaprenyl-N-acetylglucosamine (rxn21625; gapfilling)
H+ + UDP-N-acetylmuramoyl-L-alanyl-D-glutamyl-N6-(L-alanyl)-L-lysyl-D- alanyl-D-alanine + Charged-SER-tRNAs <=> UDP-N-acetylmuramoyl-L-alanyl-D-glutamyl-N6-(L-alanyl-L-seryl)-L-lysyl-D-alanyl-D-alanine + SER-tRNAs (rxn21626; gapfilling)
Cytochromes-C-Oxidized + POLYVINYL-ALCOHOL <=> 4 H+ + Cytochromes-C-Reduced + Oxidized-Polyvinyl-Alcohol (rxn21628; gapfilling)
O2 + 2-Oxoglutarate + HIF-Alpha <=> CO2 + Succinate + 4-hydroxy-L-proline-HIF-Alpha (rxn21632; gapfilling)
O2 + 2-Oxoglutarate + HIF-Alpha <=> CO2 + Succinate + 3-hydroxy-L-asparagine-HIF-Alpha (rxn21634; gapfilling)
L-Glutamine + ribose-5-phosphate + Glyceraldehyde3-phosphate => 3 H2O + Phosphate + Pyridoxal phosphate + L-Glutamate + H+ (rxn21635; gapfilling)
NADPH + O2 + H+ + ddca => H2O + NADP + 12-Hydroxydodecanoic acid (rxn21636; gapfilling)
H2O2 + 2 H+ + HBr + RH <=> 2 H2O + Bromide (rxn21640; gapfilling)
2 Cytochromes-CL-Ox + Primary-Alcohols <=> 2 H+ + Aldehydes + 2 Cytochromes-CL-Red (rxn21641; gapfilling)
2 Cytochromes-C550-Ox + Primary-Alcohols <=> 2 H+ + Aldehydes + 2 Cytochromes-C550-Red (rxn21643; gapfilling)
Acceptor + D-Glucose <=> Gluconolactone + Donor-H2 (rxn21645; gapfilling)
NADH + O2 + H+ + ddca => H2O + NAD + 12-Hydroxydodecanoic acid (rxn21647; gapfilling)
H2O2 + 2 H+ + I- + RH <=> 2 H2O + Iodides (rxn21648; gapfilling)
ATP + NH3 + N-acetylmuramoyl-L-alanyl-D-isoglutaminyl-N-(beta-D-asparatyl)-L-lysyl-D-alanyl-D-alanine-diphosphoundecaprenyl-N-acetylglucosamine => PPi + AMP + H+ + N-acetylmuramoyl-L-alanyl-D-isoglutaminyl-N-(beta-D-asparaginyl)-L-lysyl-D-alanyl-D-alanine-diphosphoundecaprenyl-N-acetylglucosamine (rxn21649; gapfilling)
NADPH + O2 + H+ + ddca => H2O + NADP + omega-1 laurate (rxn21651; gapfilling)
Glucosyl-Ceramides <=> 2 H+ + Glucosyl-Cermaides (rxn21652; gapfilling)
ATP + D-Aspartate + GlcNAc-(1->4)-MurNAc(oyl-L-Ala-gamma-D-iGln-L-Lys-D-Ala-D-Ala)-diphosphoundecaprenol => ADP + Phosphate + H+ + N-acetylmuramoyl-L-alanyl-D-isoglutaminyl-N-(beta-D-asparatyl)-L-lysyl-D-alanyl-D-alanine-diphosphoundecaprenyl-N-acetylglucosamine (rxn21653; gapfilling)
ATP + D-Aspartate + GlcNAc-(1->4)-MurNAc(oyl-L-Ala-gamma-D-iGln-L-Lys-D-Ala)-diphosphoundecaprenol => ADP + Phosphate + H+ + N-acetylmuramoyl-L-alanyl-D-isoglutaminyl-N-(beta-D-asparatyl)-L-lysyl-D-alanine-diphosphoundecaprenyl-N-acetylglucosamine (rxn21655; gapfilling)
UDP-N-acetylglucosamine + N-acetylmuramoyl-L-alanyl-gamma-D-glutamyl-L-lysyl- D-alanyl-diphosphoundecaprenol <=> UDP + H+ + N-acetylmuramoyl-L-alanyl-D-glutamyl-L-lysyl-D-alanine-diphosphoundecaprenyl-N-acetylglucosamine (rxn21657; gapfilling)
di-trans,poly-cis-Undecaprenyl phosphate + UDP-Mur2Ac(oyl-L-Ala-g-D-Glu-L-Lys-D-Ala) <=> UMP + N-acetylmuramoyl-L-alanyl-gamma-D-glutamyl-L-lysyl- D-alanyl-diphosphoundecaprenol (rxn21658; gapfilling)
3 H2O + 2 a peptidoglycan dimer (tetrapeptide) <=> 4 D-Alanine + Bactoprenyl diphosphate + a peptidoglycan tetramer with L,D cross-links (L-lys-D-Asn-L-Lys) (rxn21660; gapfilling)
2 N-acetylmuramoyl-L-alanyl-D-isoglutaminyl-N-(beta-D-asparaginyl)-L-lysyl-D-alanyl-D-alanine-diphosphoundecaprenyl-N-acetylglucosamine <=> H+ + Bactoprenyl diphosphate + a peptidoglycan dimer (E. faeciums) (rxn21662; gapfilling)
3 H2O + 2 a peptidoglycan dimer (E. faeciums) <=> 4 D-Alanine + Bactoprenyl diphosphate + a peptidoglycan with D,D cross-link (E. faecium) (rxn21663; gapfilling)
H2O + Niacin + Acceptor <=> 6-Hydroxynicotinate + Donor-H2 (rxn21664; gapfilling)
9,9'-Di-cis-zeta-carotene + ETR-Quinones <=> 7,9,9'-tricis-Neurosporene + ETR-Quinols (rxn21668; gapfilling)
7,9,9'-tricis-Neurosporene + ETR-Quinones <=> 7,9,7',9'-Tetra-cis-lycopene + ETR-Quinols (rxn21697; gapfilling)
ATP + MPT-Synthases <=> PPi + Carboxyadenylated-MPT-synthases (rxn21729; gapfilling)
Acetyl-CoA + fumigaclavine B => CoA + fumigaclavine A (rxn21730; gapfilling)
DMAPP + fumigaclavine A => PPi + fumigaclavine C (rxn21731; gapfilling)
4-Hydroxybenzoate + Polyisoprenyl-Diphosphates <=> PPi + H+ + 4-Hydroxy-3-polyprenylbenzoates (rxn21732; gapfilling)
4-Hydroxybenzoate + all-trans-Heptaprenyl diphosphate => PPi + 3-heptaprenyl-4-hydroxybenzoate (rxn21733; gapfilling)
4-Hydroxybenzoate + all-trans-Decaprenyl diphosphate => PPi + 3-decaprenyl-4-hydroxybenzoate (rxn21734; gapfilling)
S-Adenosyl-L-methionine + 2-(3-Carboxy-3-aminopropyl)-L-histidine <=> S-Adenosyl-homocysteine + H+ + 2-3-CARBOXY-3-METHYLAMMONIOPROPYL-L- (rxn21735; gapfilling)
NAD + DIPHTHAMIDE <=> H+ + Nicotinamide + CPD-12345 (rxn21737; gapfilling)
S-Adenosyl-L-methionine + 3-carboxy-3-dimethylammonio-propyl-L-his <=> S-Adenosyl-homocysteine + DIPHTINE (rxn21738; gapfilling)
S-Adenosyl-L-methionine + 2-3-CARBOXY-3-METHYLAMMONIOPROPYL-L- <=> S-Adenosyl-homocysteine + 2 H+ + 3-carboxy-3-dimethylammonio-propyl-L-his (rxn21739; gapfilling)
H2O + H+ + Ceramides <=> Fatty-Acids + Sphingoids (rxn21740; gapfilling)
ATP + Sphingoids <=> ADP + H+ + Sphingoid-1-phosphates (rxn21743; gapfilling)
Sphingoid-1-phosphates <=> Phosphoethanolamine + Aldehydes (rxn21745; gapfilling)
S-Adenosyl-L-methionine + 4-(3-Methylbut-2-enyl)-L-tryptophan => S-Adenosyl-homocysteine + H+ + 4-DMA L-abrine (rxn21759; gapfilling)
4-DMA L-abrine <=> chanoclavin (rxn21772; gapfilling)
H2O + Agroclavine => chanoclavin (rxn21773; gapfilling)
O2 + Elymoclavine => H2O + H+ + ergoline-8-carboxylic acid (rxn21777; gapfilling)
ergoline-8-carboxylic acid <=> Lysergic acid (rxn21778; gapfilling)
H2O + 8-oxo-7,8-dihydro-2'-dGTP => PPi + 8-Oxo-dGMP (rxn21779; gapfilling)
H2O + 8-oxo-GTP => PPi + 8-oxo-GMP (rxn21780; gapfilling)
7,9,9'-tricis-Neurosporene <=> 9'-cis-neurosporene (rxn21783; gapfilling)
O2 + 9'-cis-neurosporene + Donor-H2 <=> 2 H2O + Acceptor + 7',9'-cis-lycopene (rxn21784; gapfilling)
7',9'-cis-lycopene <=> Lycopene (rxn21785; gapfilling)
H2O + NAD + GLUCURONATE <=> NADH + 2 H+ + Glucarate (rxn21788; gapfilling)
Indole-5,6-quinone + 5,6-Indolequinone-2-carboxylic acid <=> CPD-12378 (rxn21789; gapfilling)
GTP + Hydrogen oxide => 2 H+ + 8-oxo-GTP (rxn21790; gapfilling)
dGTP + Hydrogen oxide => 2 H+ + 8-oxo-7,8-dihydro-2'-dGTP (rxn21791; gapfilling)
Agroclavine => Elymoclavine (rxn21792; gapfilling)
H2O + S-[(Z)-Phenylacetohydroximoyl]-L-glutathione <=> L-Glutamate + N-[(S-(Z)-phenylacetohydroximoyl)-L-cysteinyl]glycine (rxn21817; gapfilling)
H2O + indole-3-acetohydroximoyl-glutathione <=> L-Glutamate + indole-3-acetohydroximoyl-cysteinylglycine (rxn21818; gapfilling)
H2O + 4-methylthiobutylhydroximoyl-glutathione <=> L-Glutamate + 4-methylthiobutylhydroximoyl-cysteinylglycine (rxn21819; gapfilling)
H2O + 5-methylthiopentylhydroximoyl-glutathione <=> L-Glutamate + 5-methylthiopentylhydroximoyl-cysteinylglycine (rxn21820; gapfilling)
H2O + 6-methylthiohexylhydroximoyl-glutathione <=> L-Glutamate + 6-methylthiohexylhydroximoyl-cysteinylglycine (rxn21821; gapfilling)
H2O + 7-methylthioheptylhydroximoyl-glutathione <=> L-Glutamate + 7-methylthioheptylhydroximoyl-cysteinylglycine (rxn21822; gapfilling)
H2O + 8-methylthiooctylhydroximoyl-glutathione <=> L-Glutamate + 8-methylthiooctylhydroximoyl-cysteinylglycine (rxn21823; gapfilling)
H2O + 9-methylthiononylhydroximoyl-glutathione <=> L-Glutamate + 9-methylthiononylhydroximoyl-cysteinylglycine (rxn21824; gapfilling)
H2O + N-[(S-(Z)-phenylacetohydroximoyl)-L-cysteinyl]glycine <=> H+ + Phenylthioacetohydroximate + L-Serylglycine (rxn21825; gapfilling)
H2O + indole-3-acetohydroximoyl-cysteinylglycine <=> H+ + L-Serylglycine + Indolylmethylthiohydroximate (rxn21826; gapfilling)
H+ + L-Serylglycine + 4-Methylthiobutylthiohydroximate => H2O + 4-methylthiobutylhydroximoyl-cysteinylglycine (rxn21827; gapfilling)
H+ + L-Serylglycine + 5-methylthiopentylhydroximate => H2O + 5-methylthiopentylhydroximoyl-cysteinylglycine (rxn21828; gapfilling)
H+ + L-Serylglycine + 6-methylthiohexylhydroximate => H2O + 6-methylthiohexylhydroximoyl-cysteinylglycine (rxn21830; gapfilling)
H+ + L-Serylglycine + 7-methylthioheptylhydroximate => H2O + 7-methylthioheptylhydroximoyl-cysteinylglycine (rxn21831; gapfilling)
H+ + L-Serylglycine + 8-methylthiooctylhydroximate => H2O + 8-methylthiooctylhydroximoyl-cysteinylglycine (rxn21832; gapfilling)
H+ + L-Serylglycine + 9-methylthiononylhydroximate => H2O + 9-methylthiononylhydroximoyl-cysteinylglycine (rxn21833; gapfilling)
CPD-12378 <=> Eumelanin (rxn21834; gapfilling)
Sinapoyl-CoA + 3-hydroxypropyl-glucosinolate => CoA + 3-sinapoyloxypropylglucosinolate (rxn21835; gapfilling)
Benzoyl-CoA + 4-hydroxybutylglucosinolate => CoA + 4-benzoyloxybutylglucosinolate (rxn21837; gapfilling)
Benzoyl-CoA + 2-hydroxy-3-butenylglucosinolate => CoA + 2-benzoyloxy-3-butenylglucosinolate (rxn21838; gapfilling)
Sinapoyl-CoA + 4-hydroxybutylglucosinolate => CoA + 4-sinapoyloxybutylglucosinolate (rxn21839; gapfilling)
Sinapoyl-CoA + 2-hydroxy-3-butenylglucosinolate => CoA + 2-sinapoyloxy-3-butenylglucosinolate (rxn21840; gapfilling)
H+ + 5-Guanidino-3-methyl-2-oxopentanoate + Aminated-Amine-Donors <=> 3-methylarginine + Deaminated-Amine-Donors (rxn21841; gapfilling)
3 Isopentenyldiphosphate + Geranylgeranyl diphosphate => 3 PPi + all-trans-Heptaprenyl diphosphate (rxn21842; gapfilling)
delta4,5-unsaturated trigalacturonate => 4-(4-Deoxy-alpha-D-gluc-4-enuronosyl)-D-galacturonate + 5-keto-4-deoxyuronate (rxn21845; gapfilling)
Phloretin + UDP-GLUCOSE <=> UDP + H+ + Phlorizin (rxn21848; gapfilling)
NADH + H+ + 3-dehydrocholate <=> NAD + isocholate (rxn21855; gapfilling)
Malonyl-acyl-carrierprotein- + Malonyl-CoA methyl ester <=> CoA + CO2 + 3-Ketoglutaryl-ACP-methyl-ester (rxn21856; gapfilling)
NADPH + H+ + 3-Ketoglutaryl-ACP-methyl-ester <=> NADP + 3-Hydroxyglutaryl-ACP-methyl-ester (rxn21857; gapfilling)
3-Hydroxyglutaryl-ACP-methyl-ester <=> H2O + Enoylglutaryl-ACP-methyl-esters (rxn21858; gapfilling)
NADPH + H+ + Enoylglutaryl-ACP-methyl-esters <=> NADP + Glutaryl-ACP-methyl-esters (rxn21859; gapfilling)
Malonyl-acyl-carrierprotein- + Glutaryl-ACP-methyl-esters <=> CO2 + ACP + 3-Ketopimeloyl-ACP-methyl-esters (rxn21860; gapfilling)
NADPH + H+ + 3-Ketopimeloyl-ACP-methyl-esters <=> NADP + 3-hydroxypimeloyl-ACP-methyl-esters (rxn21861; gapfilling)
3-hydroxypimeloyl-ACP-methyl-esters <=> H2O + Enoylpimeloyl-ACP-methyl-esters (rxn21862; gapfilling)
NADPH + H+ + Enoylpimeloyl-ACP-methyl-esters <=> NADP + Pimelyl-[acyl-carrier protein] methyl ester (rxn21863; gapfilling)
9 Isopentenyldiphosphate + (2Z,6E)-Farnesyl diphosphate => 9 PPi + (2Z,6Z,10Z,14Z,18Z,22Z,26Z,30Z,34Z,38Z,42E)-dodecaprenyl diphosphate (rxn21867; gapfilling)
7 Isopentenyldiphosphate + trans,trans,cis-Geranylgeranyl diphosphate => 7 PPi + tritrans,heptacis-Undecaprenyl diphosphate (rxn21868; gapfilling)
H2O + Pyruvate + Ubiquinones <=> CO2 + Acetate + Ubiquinols (rxn21874; gapfilling)
ATP + D-Fructose => ADP + H+ + beta-D-Fructose 6-phosphate (rxn21891; gapfilling)
PPi + UDP-GLUCOSE <=> UTP + H+ + Glucose-1-P (rxn21892; gapfilling)
NADH + O2 + Aniline => NAD + H+ + 4-Aminocatechol (rxn21894; gapfilling)
3 H+ + 4-Aminocatechol <=> NH3 + Catechol (rxn21897; gapfilling)
H2O + Phenethylamine + Acceptor <=> NH3 + H+ + alpha-Tolualdehyde + Donor-H2 (rxn21898; gapfilling)
O2 + H+ + 7-Methylxanthine + NADH-P-OR-NOP <=> H2O + Formaldehyde + XAN + NAD-P-OR-NOP (rxn21901; gapfilling)
2 PMSA <=> H2O + S-benzyl phenylmethanethiosulfinate (rxn21912; gapfilling)
PMSA <=> 2 H+ + (Z) phenylmethanethial S-oxide (rxn21913; gapfilling)
NADPH + O2 + 3-Dehydro-6-deoxoteasterone => H2O + NADP + H+ + 3-Dehydroteasterone (rxn21917; gapfilling)
NADP + O2 + H+ + 6-Deoxoteasterone => H2O + NADPH + Teasterone (rxn21918; gapfilling)
NADPH + O2 + H+ + Teasterone => H2O + NADP + 7-Oxateasterone (rxn21919; gapfilling)
H+ + Theophylline + Demethylated-methyl-acceptors <=> 3-Methylxanthine + Methylated-methyl-acceptors (rxn21925; gapfilling)
H+ + 3-Methylxanthine + Demethylated-methyl-acceptors <=> XAN + Methylated-methyl-acceptors (rxn21927; gapfilling)
1,3,7-Trimethyluric acid + Methylated-methyl-acceptors <=> H+ + 1,3,7,9-tetramethylurate + Demethylated-methyl-acceptors (rxn21931; gapfilling)
O(2),1,7,9-tetramethylurate => 1,3,7,9-tetramethylurate (rxn21933; gapfilling)
H+ + O(2),1,7,9-tetramethylurate + Demethylated-methyl-acceptors <=> O(2),1,9-trimethylurate + Methylated-methyl-acceptors (rxn21934; gapfilling)
CDP + Donor-H2 <=> H2O + dCDP + Acceptor (rxn21940; gapfilling)
3-phosphoadenylylsulfate + Chondroitin-D-glucuronates <=> Adenosine 3-5-bisphosphate + H+ + Chondroitin-sulfate-GlcA2S (rxn21947; gapfilling)
UDP-N-acetyl-D-galactosamine + GlcA-Gal-Gal-Xyl-Proteins <=> UDP + H+ + GalNAc-GlcA-Gal-Gal-Xyl-Proteins (rxn21953; gapfilling)
S-Adenosyl-L-methionine + Farnesoic acid <=> S-Adenosyl-homocysteine + Methyl farnesoate (rxn21970; gapfilling)
ATP + L-Serine + Citrate => PPi + AMP + O-citryl-L-serine (rxn21985; gapfilling)
H+ + O-citryl-L-serine => CO2 + O-citryl-ethanolamine (rxn21986; gapfilling)
ATP + Citrate + Aminoethanol => PPi + AMP + O-citryl-ethanolamine (rxn21987; gapfilling)
ATP + L-2,4-Diaminobutyrate + O-citryl-ethanolamine => PPi + AMP + H+ + diaminobutyryl-citryl-ethanolamine (rxn21988; gapfilling)
ATP + 2-Oxoglutarate + diaminobutyryl-citryl-ethanolamine => PPi + AMP + H+ + alpha-ketoglutaryl-diaminobutyryl-citryl-ethanolamine (rxn21989; gapfilling)
ATP + 2-Oxoglutarate + diaminobutyryl-citryl-ethanolamine => PPi + AMP + H+ + diaminobutyryl-citryl-ethanolamino-alpha-ketoglutarate (rxn21990; gapfilling)
ATP + 2-Oxoglutarate + alpha-ketoglutaryl-diaminobutyryl-citryl-ethanolamine => PPi + AMP + H+ + achromobactin (rxn21991; gapfilling)
ATP + 2-Oxoglutarate + diaminobutyryl-citryl-ethanolamino-alpha-ketoglutarate => PPi + AMP + H+ + achromobactin (rxn21992; gapfilling)
UDP-N-acetylglucosamine + Hyaluronan-glucuronate-terminal <=> UDP + Hyaluronan-NAc-glucosaminide (rxn22002; gapfilling)
CTP + (2E,6E,10E)-geranylgeranyl monophosphate <=> CDP + Geranylgeranyl diphosphate (rxn22003; gapfilling)
2 H2O + 1-Pyrroline-5-carboxylate + NAD-P-OR-NOP <=> L-Glutamate + H+ + NADH-P-OR-NOP (rxn22005; gapfilling)
Inositol 3-phosphate + CDPDIACYLGLYCEROL <=> CMP + H+ + CPD-177 (rxn22011; gapfilling)
Rhodopin + Acceptor <=> 3,4-Dehydrorhodopin + Donor-H2 (rxn22018; gapfilling)
Rhodovibrin + Acceptor <=> Hydroxyspirilloxanthin + Donor-H2 (rxn22019; gapfilling)
O2 + 2-Ketospirilloxanthin + Reduced-ferredoxins => H2O + 2,2'-Diketospirilloxanthin + Oxidized-ferredoxins (rxn22021; gapfilling)
Indolebutyric acid + UDP-GLUCOSE => UDP + IBA-Glc (rxn22022; gapfilling)
SALC + UDP-GLUCOSE <=> UDP + H+ + 2-O-beta-glucopyranosylsalicylic acid (rxn22026; gapfilling)
SALC + UDP-GLUCOSE => UDP + 2-hydroxybenzoic acid glucose ester (rxn22028; gapfilling)
Benzoate + UDP-GLUCOSE => UDP + benzenecarboxylic acid beta-D-glucose ester (rxn22030; gapfilling)
GSH + 3-Indoleacetonitrile <=> 2 H+ + 2-amino-4-({1-[(carboxymethyl)carbamoyl]-2-{[cyano(1H-indol-3-yl)methyl]sulfanyl}ethyl}carbamoyl)butanoic acid (rxn22033; gapfilling)
NADPH + 2-amino-3-{[cyano(1H-indol-3-yl)methyl]sulfanyl}propanoic acid <=> NADP + 4 H+ + HCN + 2-(indole-3-yl)-4,5-dihydro-1,3-thiazole-4-carboxylic acid (rxn22036; gapfilling)
H2O + 3-Oxotetradecanoyl-CoA => CoA + H+ + 3-oxo-myristate (rxn22038; gapfilling)
H+ + 3-oxo-myristate => CO2 + 2-tridecanone (rxn22039; gapfilling)
Linoleate + cumene hydroperoxide => Vernolic acid + 1-hydroxycumene (rxn22040; gapfilling)
NADPH + O2 + H+ + 1-16:0-2-18:2-phosphatidylcholine => H2O + NADP + 1-palmitoyl-2-vernoloyl-phosphatidylcholine (rxn22041; gapfilling)
2 NADPH + 3 H+ + Malonyl-CoA + Linoleoyl-CoA => H2O + 2 NADP + CoA + CO2 + (11Z,14Z)-Icosadienoyl-CoA (rxn22043; gapfilling)
2 NADPH + 3 H+ + Malonyl-CoA + alpha-Linolenoyl-CoA => H2O + 2 NADP + CoA + CO2 + (11Z,14Z,17Z)-icosa-11,14,17-trienoyl-CoA (rxn22044; gapfilling)
O2 + (11Z,14Z)-Icosadienoyl-CoA + Donor-H2 <=> 2 H2O + Acceptor + (5Z,11Z,14Z)-icosa-5,11,14-trienoyl-CoA (rxn22045; gapfilling)
O2 + (11Z,14Z,17Z)-icosa-11,14,17-trienoyl-CoA + Donor-H2 <=> 2 H2O + Acceptor + (5Z,11Z,14Z,17Z)-icosa-5,11,14,17-tetraenoyl-CoA (rxn22046; gapfilling)
2-O-beta-glucopyranosylsalicylic acid => 2,5-dihydroxybenzoate 2-O-beta-D-glucoside (rxn22061; gapfilling)
Gentisate + UDP-GLUCOSE <=> UDP + H+ + 2,5-dihydroxybenzoate 5-O-beta-D-glucoside (rxn22062; gapfilling)
ACP + Long-Chain-Aldehydes + NAD-P-OR-NOP <=> H+ + Long-Chain-Acyl-ACPs + NADH-P-OR-NOP (rxn22064; gapfilling)
H+ + Glycerone + NADH-P-OR-NOP <=> Glycerol + NAD-P-OR-NOP (rxn22066; gapfilling)
ATP + Glycerol => ADP + H+ + Glycerol 2-phosphate (rxn22068; gapfilling)
CTP + H+ + Glycerol 2-phosphate <=> PPi + CDP-2-glycerol (rxn22069; gapfilling)
NAD + 5-chloro-5-deoxy-D-ribose <=> NADH + H+ + 5-chloro-5-deoxy-D-ribono-gamma-lactone (rxn22070; gapfilling)
H2O + 5-chloro-5-deoxy-D-ribono-gamma-lactone <=> H+ + 5-chloro-5-deoxy-D-ribonate (rxn22071; gapfilling)
Phosphate + 5-Deoxy-5-chloroadenosine <=> Adenine + 5'-CIRP (rxn22072; gapfilling)
H2O + 5'-CIRP <=> Phosphate + 5-chloro-5-deoxy-D-ribose (rxn22073; gapfilling)
5-chloro-5-deoxy-D-ribonate => H2O + 5-chloro-4-hydroxy-2-oxopentanoate (rxn22074; gapfilling)
CoA + 5-chloro-4-hydroxy-2-oxopentanoate + Oxidized-ferredoxins => CO2 + H+ + 4-chloro-3-hydroxybutyryl-CoA + Reduced-ferredoxins (rxn22075; gapfilling)
4-chloro-3-hydroxybutyryl-CoA <=> H2O + 4-chloro-crotonyl-CoA (rxn22076; gapfilling)
H+ + Prephenic acid => H2O + CO2 + 3-(cyclohexa-1,3-dien-1-yl)-2-oxopropanoate (rxn22079; gapfilling)
3-(cyclohexa-1,3-dien-1-yl)-2-oxopropanoate + Donor-H2 <=> Acceptor + 3-[(1S)-cyclohex-3-en-1-yl)]-2-oxopropanoate (rxn22080; gapfilling)
H+ + Aminated-Amine-Donors + 3-[(1S)-cyclohex-3-en-1-yl)]-2-oxopropanoate <=> L-3-cyclohex-2'-enylalanine + Deaminated-Amine-Donors (rxn22081; gapfilling)
Acetyl-CoA + chloroethylmalonyl-CoA + L-3-cyclohex-2'-enylalanine => 2 CoA + CO2 + H+ + Salinosporamide_A (rxn22082; gapfilling)
NADH + H+ + 2-oxo-3-hydroxy-propane-1-sulfonate <=> NAD + (R)-2,3-Dihydroxypropane-1-sulfonate (rxn22084; gapfilling)
(2R)-2-Hydroxy-2-methylbutanenitrile <=> HCN + MEK (rxn22087; gapfilling)
ETF-Oxidized + Saturated-Fatty-Acyl-CoA <=> D2-ENOYL-COA + ETF-Reduced (rxn22088; gapfilling)
CoA + salicylate-adenylate => AMP + H+ + 2-hydroxybenzoyl-CoA (rxn22090; gapfilling)
NADH + O2 + H+ + 2-hydroxybenzoyl-CoA => H2O + NAD + gentisyl-CoA (rxn22091; gapfilling)
H2O + gentisyl-CoA => CoA + H+ + Gentisate (rxn22092; gapfilling)
Phosphate + 5'-Deoxy-5'-fluoroadenosine <=> Adenine + 5-fluoro-5-deoxy-D-ribose-1-phosphate (rxn22093; gapfilling)
5-fluoro-5-deoxy-D-ribose-1-phosphate <=> (3R,4S)-5-fluoro-5-deoxy-d-ribulose-1-phosphate (rxn22094; gapfilling)
(3R,4S)-5-fluoro-5-deoxy-d-ribulose-1-phosphate <=> Glycerone-phosphate + Fluoroacetaldehyde (rxn22095; gapfilling)
O2 + SALC => H+ + 2-oxohepta--3,5-dienedioate (rxn22096; gapfilling)
CoA + H+ + Nbeta-acetylstreptothricin F => Acetyl-CoA + Streptothricin F (rxn22105; gapfilling)
S-Adenosyl-L-methionine + 2-methoxy-6-all trans-hexaprenyl-2-methoxy-1,4-benzoquinol => S-Adenosyl-homocysteine + H+ + 2-hexaprenyl-3-methyl-6-methoxy-1,4-benzoquinol (rxn22108; gapfilling)
S-Adenosyl-L-methionine + 2-methoxy-6-all trans-heptaprenyl-2-methoxy-1,4-benzoquinol => S-Adenosyl-homocysteine + H+ + 6-methoxy-3-methyl-2-all-trans-heptaprenyl-1,4-benzoquinol (rxn22109; gapfilling)
S-Adenosyl-L-methionine + 2-methoxy-6-all trans-decaprenyl-2-methoxy-1,4-benzoquinol => S-Adenosyl-homocysteine + H+ + 6-methoxy-3-methyl-2-all-trans-decaprenyl-1,4-benzoquinol (rxn22110; gapfilling)
S-Adenosyl-L-methionine + 2-methoxy-6-all trans-nonaprenyl-2-methoxy-1,4-benzoquinol => S-Adenosyl-homocysteine + H+ + 2-nonaprenyl-3-methyl-6-methoxy-1,4-benzoquinol (rxn22111; gapfilling)
UDPglucuronate + Cyanidin 3-O-glucoside <=> UDP + H+ + cyanidin 3-O-beta-(2-O-beta-D-glucuronosyl)-beta-D-glucoside (rxn22112; gapfilling)
S-Adenosyl-L-methionine + 3,4-dihydroxy-5-all-trans-octaprenylbenzoate <=> S-Adenosyl-homocysteine + H+ + 3-(3,7,11,15,19,23-octamethyltetracosa-2,6,10,14,18,22-hexaenyl) -4-hydroxy-5-methoxy-benzoic acid (rxn22114; gapfilling)
S-Adenosyl-L-methionine + 3,4-dihydroxy-5-all-trans-decaprenylbenzoate <=> S-Adenosyl-homocysteine + H+ + 3-(3,7,11,15,19,23-decamethyltetracosa-2,6,10,14,18,22-hexaenyl) -4-hydroxy-5-methoxy-benzoic acid (rxn22115; gapfilling)
S-Adenosyl-L-methionine + 3,4-dihydroxy-5-all-trans-nonaprenylbenzoate <=> S-Adenosyl-homocysteine + H+ + 3-(3,7,11,15,19,23-nonamethyltetracosa-2,6,10,14,18,22-hexaenyl) -4-hydroxy-5-methoxy-benzoic acid (rxn22116; gapfilling)
S-Adenosyl-L-methionine + 3,4-dihydroxy-5-all-trans-heptaprenylbenzoate <=> S-Adenosyl-homocysteine + H+ + 3-(3,7,11,15,19,23-heptamethyltetracosa-2,6,10,14,18,22-hexaenyl) -4-hydroxy-5-methoxy-benzoic acid (rxn22117; gapfilling)
S-Adenosyl-L-methionine + 2-heptaprenyl-3-methyl-5-hydroxy-6-methoxy-1,4-benzoquinol <=> S-Adenosyl-homocysteine + H+ + ubiquinol(7) (rxn22119; gapfilling)
S-Adenosyl-L-methionine + 3-demethylubiquinol-10 <=> S-Adenosyl-homocysteine + H+ + ubiquinol(10) (rxn22120; gapfilling)
2 (R)-3-Hydroxyacyl-[acyl-carrier protein] <=> 2 ACP + 3-3-HAAs (rxn22122; gapfilling)
dTDP-rhamnose + 3-3-HAAs <=> H+ + dTDP + Mono-Rhamnolipids (rxn22123; gapfilling)
dTDP-rhamnose + Mono-Rhamnolipids <=> H+ + dTDP + Di-Rhamnolipids (rxn22124; gapfilling)
NADPH + O2 + H+ + Farnesoic acid => H2O + NADP + Juvenile hormone III acid (rxn22125; gapfilling)
H2O + Farnesyldiphosphate => Phosphate + H+ + trans,trans-Farnesyl phosphate (rxn22130; gapfilling)
H2O + trans,trans-Farnesyl phosphate <=> Phosphate + 2-trans,6-trans-Farnesol (rxn22131; gapfilling)
Geranylgeranyl diphosphate <=> PPi + ent-Kaurene (rxn22132; gapfilling)
H2O + Geranylgeranyl diphosphate <=> PPi + Phyllocladan-16alpha-ol (rxn22133; gapfilling)
CoA + (R)-3-Hydroxyacyl-[acyl-carrier protein] <=> ACP + D-3-HYDROXYACYL-COA (rxn22134; gapfilling)
GDP-mannose + D-Glc-beta-(1,4)-Glc-alpha-1-diphosphoundecaprenol <=> GDP + H+ + D-Man-alpha-(1,3)-D-Glc-beta-(1,4)-Glc-alpha-1-diphosphoundecaprenol (rxn22135; gapfilling)
GDP-mannose + GlcA-beta-(1,2)-D-Man-alpha-(1,3)-D-Glc-beta-(1,4)-Glc-alpha-1-diphosphoundecaprenol <=> GDP + H+ + D-Man-beta-(1->4)-GlcA-beta-(1->2)-D-Man-alpha-(1->3)-D-Glc-beta-(1->4)-D-Glc-alpha-1-diphospho-ditrans,octacis-undecaprenol (rxn22136; gapfilling)
UDPglucuronate + D-Man-alpha-(1,3)-D-Glc-beta-(1,4)-Glc-alpha-1-diphosphoundecaprenol <=> UDP + H+ + GlcA-beta-(1,2)-D-Man-alpha-(1,3)-D-Glc-beta-(1,4)-Glc-alpha-1-diphosphoundecaprenol (rxn22137; gapfilling)
di-trans,poly-cis-Undecaprenyl phosphate + UDP-GLUCOSE <=> UMP + alpha-D-glucopyranosyl-diphosphoundecaprenol (rxn22138; gapfilling)
alpha-D-glucopyranosyl-diphosphoundecaprenol + UDP-GLUCOSE <=> UDP + H+ + D-Glc-beta-(1,4)-Glc-alpha-1-diphosphoundecaprenol (rxn22140; gapfilling)
Cl- + 2-chloro-6-(1H-pyrrol-3-yl)aniline <=> H+ + 3-chloro-4-(2-amino-3-chlorophenyl)pyrrole (rxn22142; gapfilling)
O2 + 3-chloro-4-(2-amino-3-chlorophenyl)pyrrole <=> 2 H+ + Pyrrolnitrin (rxn22143; gapfilling)
7-Chloro-L-tryptophan => CO2 + 2 H+ + 2-chloro-6-(1H-pyrrol-3-yl)aniline (rxn22144; gapfilling)
CoA => (R)-3-hydroxydecanoyl-CoA (rxn22145; gapfilling)
2 D-Man-beta-(1->4)-GlcA-beta-(1->2)-D-Man-alpha-(1->3)-D-Glc-beta-(1->4)-D-Glc-alpha-1-diphospho-ditrans,octacis-undecaprenol <=> H+ + xanthan dimer + all-trans-undecaprenyl diphosphate (rxn22147; gapfilling)
4,6-CH3(COO-)C-D-Man-beta-(1->4)-GlcA-beta-(1->2)-6-O-acetyl-D-Man-alpha-(1->3)-D-Glc-beta-(1->4)-D-Glc-alpha-1-diphospho-ditrans,octacis-undecaprenol <=> Bactoprenyl diphosphate + Xanthan (rxn22148; gapfilling)
Acetyl-CoA + D-Man-beta-(1->4)-GlcA-beta-(1->2)-D-Man-alpha-(1->3)-D-Glc-beta-(1->4)-D-Glc-alpha-1-diphospho-ditrans,octacis-undecaprenol => CoA + D-Man-beta-(1,4)- GlcA-beta-(1,2)-6-O-acetyl-D-Man-alpha-(1,3)-D-Glc-beta-(1,4)-Glc-alpha-1-diphosphoundecaprenol (rxn22150; gapfilling)
Acetyl-CoA + D-Man-beta-(1,4)- GlcA-beta-(1,2)-6-O-acetyl-D-Man-alpha-(1,3)-D-Glc-beta-(1,4)-Glc-alpha-1-diphosphoundecaprenol => CoA + N-acetyl-D-Man-beta-(1,4)- GlcA-beta-(1,2)-N-acetyl-D-Man-alpha-(1,3)-D-Glc-beta-(1,4)-Glc-alpha-1-diphosphoundecaprenol (rxn22151; gapfilling)
Phosphoenolpyruvate + D-Man-beta-(1,4)- GlcA-beta-(1,2)-6-O-acetyl-D-Man-alpha-(1,3)-D-Glc-beta-(1,4)-Glc-alpha-1-diphosphoundecaprenol => Phosphate + 4,6-CH3(COO-)C-D-Man-beta-(1->4)-GlcA-beta-(1->2)-6-O-acetyl-D-Man-alpha-(1->3)-D-Glc-beta-(1->4)-D-Glc-alpha-1-diphospho-ditrans,octacis-undecaprenol (rxn22152; gapfilling)
N-acetyl-D-Man-beta-(1,4)- GlcA-beta-(1,2)-N-acetyl-D-Man-alpha-(1,3)-D-Glc-beta-(1,4)-Glc-alpha-1-diphosphoundecaprenol <=> Bactoprenyl diphosphate + Xanthan (rxn22153; gapfilling)
GlcA-beta-(1,2)-D-Man-alpha-(1,3)-D-Glc-beta-(1,4)-Glc-alpha-1-diphosphoundecaprenol + UDP-GLUCOSE <=> UDP + H+ + Glc-alpha-(1,4)-GlcA-beta-(1,2)-D-Man-alpha-(1,3)-D-Glc-beta-(1,4)-Glc-alpha-1-diphosphoundecaprenol (rxn22154; gapfilling)
Glc-alpha-(1,4)-GlcA-beta-(1,2)-D-Man-alpha-(1,3)-D-Glc-beta-(1,4)-Glc-alpha-1-diphosphoundecaprenol + UDP-GLUCOSE <=> UDP + H+ + Glc-beta-(1,6)-Glc-alpha-(1,4)-GlcA-beta-(1,2)-D-Man-alpha-(1,3)-D-Glc-beta-(1,4)-Glc-alpha-1-diphosphoundecaprenol (rxn22156; gapfilling)
dTDP-rhamnose + Glc-beta-(1,6)-Glc-alpha-(1,4)-GlcA-beta-(1,2)-D-Man-alpha-(1,3)-D-Glc-beta-(1,4)-Glc-alpha-1-diphosphoundecaprenol <=> H+ + dTDP + L-Rha-beta-(1,6)-Glc-beta-(1,6)-Glc-alpha-(1,4)-GlcA-beta-(1,2)-D-Man-alpha-(1,3)-D-Glc-beta-(1,4)-Glc-alpha-1-diphosphoundecaprenol (rxn22158; gapfilling)
Acetyl-CoA + L-Rha-beta-(1,6)-Glc-beta-(1,6)-Glc-alpha-(1,4)-GlcA-beta-(1,2)-D-Man-alpha-(1,3)-D-Glc-beta-(1,4)-Glc-alpha-1-diphosphoundecaprenol => CoA + L-Rha-beta-(1,6)-Glc-beta-(1,6)-Glc-alpha-(1,4)-GlcA-beta-(1,2)-NAc-D-Man-alpha-(1,3)-D-Glc-beta-(1,4)-Glc-alpha-1-diphosphoundecaprenol (rxn22159; gapfilling)
Acetyl-CoA + L-Rha-beta-(1,6)-Glc-beta-(1,6)-Glc-alpha-(1,4)-GlcA-beta-(1,2)-NAc-D-Man-alpha-(1,3)-D-Glc-beta-(1,4)-Glc-alpha-1-diphosphoundecaprenol => CoA + L-Rha-beta-(1,6)-Glc-beta-(1,6)-Glc-alpha-(1,4)-GlcA-beta-(1,2)-NAc-D-Man-alpha-(1,3)-D-Glc-beta-(1,4)-Nac-Glc-alpha-1-diphosphoundecaprenol (rxn22160; gapfilling)
ATP + Acetate + Inactive-citramalate-lyases <=> PPi + AMP + Citramalate-lyases (rxn22161; gapfilling)
L-Rha-beta-(1,6)-Glc-beta-(1,6)-Glc-alpha-(1,4)-GlcA-beta-(1,2)-NAc-D-Man-alpha-(1,3)-D-Glc-beta-(1,4)-Nac-Glc-alpha-1-diphosphoundecaprenol <=> Bactoprenyl diphosphate + Acetan (rxn22162; gapfilling)
H2O2 + H+ + RH <=> H2O + Alcohols (rxn22165; gapfilling)
H+ + Hypochlorous acid + RH <=> H2O + Chlorides (rxn22166; gapfilling)
H+ + Alkyl-Hydro-Peroxides + RH <=> 2 Alcohols (rxn22167; gapfilling)
H2O2 + Fatty-Acids <=> H2O + 2-Or-3-Hydroxy-Fatty-Acids (rxn22169; gapfilling)
diterpene glycoside => diterpene glucoside (rxn22184; gapfilling)
S-Adenosyl-L-methionine + DMKH2-7 => S-Adenosyl-homocysteine + H+ + MKH2-7 (rxn22187; gapfilling)
Anthranilyl-CoA + 3-oxodecanoyl-acp => CoA + CO2 + ACP + 2-heptyl-4(1H)-quinolone (rxn22188; gapfilling)
NADH + O2 + 2 H+ + 2-heptyl-4(1H)-quinolone => H2O + NAD + 2-Heptyl-3-hydroxy-quinolone (rxn22189; gapfilling)
H2O + N-debenzoyl-(3'-RS)-2'-deoxytaxol <=> 2 H+ + 3'-N-Debenzoyltaxol (rxn22191; gapfilling)
Anthranilate + UDP-GLUCOSE => UDP + 1-O-beta-D-Glucopyranosyl anthranilate (rxn22192; gapfilling)
3 NADPH + 4alpha-methyl-5alpha-cholesta-8,14,24-trien-3beta-ol => 3 NADP + H+ + 4-methylzymosterol (rxn22208; gapfilling)
4-methylzymosterol => 24-dehydrolophenol (rxn22211; gapfilling)
H+ + 24-dehydrolophenol + Demethylated-methyl-acceptors <=> 5alpha-Cholesta-7,24-dien-3beta-ol + Methylated-methyl-acceptors (rxn22212; gapfilling)
NADH + O2 + 5alpha-Cholesta-7,24-dien-3beta-ol + FERRICYTOCHROME-B5 <=> H2O + NAD + 7-Dehydrodesmosterol + FERROCYTOCHROME-B5 (rxn22214; gapfilling)
UDP-N-acetylglucosamine + Protein-L-serines <=> UDP + H+ + Protein-N-acetyl-D-glucosamin-L-serine (rxn22215; gapfilling)
UDP-N-acetylglucosamine + Proteins-L-Threonines <=> UDP + H+ + Protein-N-acetyl-D-glucosamine-L-thr (rxn22216; gapfilling)
H2O + Protein-N-acetyl-D-glucosamine-L-thr <=> N-acetyl-alpha-D-glucosamine + Proteins-L-Threonines (rxn22217; gapfilling)
H2O + Protein-N-acetyl-D-glucosamin-L-serine <=> N-acetyl-alpha-D-glucosamine + Protein-L-serines (rxn22218; gapfilling)
S-Adenosyl-L-methionine + phenazine-1-carboxylic acid <=> S-Adenosyl-homocysteine + 5-methyl-phenazine-1-carboxylate (rxn22219; gapfilling)
NADH + O2 + H+ + 5-methyl-phenazine-1-carboxylate => H2O + NAD + CO2 + Pyocyanine (rxn22220; gapfilling)
Citronellyl-CoA + Acceptor <=> trans-Geranyl-CoA + Donor-H2 (rxn22229; gapfilling)
H2O + kdo2-lipid a <=> KDO + KDO-lipid A (rxn22230; gapfilling)
3 H2O + DsrC-persulfides <=> Sulfite + DsrC-sulfur-carrier-proteins (rxn22233; gapfilling)
DsrC-persulfides <=> H+ + H2S + DsrC-disulfide-form (rxn22234; gapfilling)
DsrC-disulfide-form <=> DsrC-sulfur-carrier-proteins (rxn22235; gapfilling)
NADH + O2 + H+ + 4alpha-hydroxymethyl,4beta,14alpha-dimethyl-9beta,19-cyclo-5alpha-ergost-24(241)-en-3beta-ol + FERRICYTOCHROME-B5 <=> 2 H2O + NAD + 4alpha-formyl,4beta,14alpha-dimethyl-9beta,19-cyclo-5alpha-ergost-24(241)-en-3beta-ol + FERROCYTOCHROME-B5 (rxn22236; gapfilling)
NADH + O2 + H+ + 24-Methylenecycloartanol + FERRICYTOCHROME-B5 <=> H2O + NAD + 4alpha-hydroxymethyl,4beta,14alpha-dimethyl-9beta,19-cyclo-5alpha-ergost-24(241)-en-3beta-ol + FERROCYTOCHROME-B5 (rxn22237; gapfilling)
NADH + O2 + 4alpha-formyl,4beta,14alpha-dimethyl-9beta,19-cyclo-5alpha-ergost-24(241)-en-3beta-ol + FERRICYTOCHROME-B5 <=> H2O + NAD + 4alpha-carboxy-4beta,14alpha-dimethyl-9beta,19-cyclo-5alpha-ergost-24(241)-en-3beta-ol + FERROCYTOCHROME-B5 (rxn22238; gapfilling)
NAD + 4alpha-carboxy-4beta,14alpha-dimethyl-9beta,19-cyclo-5alpha-ergost-24(241)-en-3beta-ol => NADH + CO2 + 3H,19H-cyclopropa[9,10]cyclopenta[a]phenanthrene (rxn22239; gapfilling)
NADPH + H+ + 3H,19H-cyclopropa[9,10]cyclopenta[a]phenanthrene <=> NADP + Cycloeucalenol (rxn22240; gapfilling)
NADH + O2 + H+ + 24-Methylene lophenol + FERRICYTOCHROME-B5 <=> H2O + NAD + 4alpha-hydroxymethyl-ergosta-7,24(241)-dien-3beta-ol + FERROCYTOCHROME-B5 (rxn22241; gapfilling)
NADH + O2 + H+ + 4alpha-hydroxymethyl-ergosta-7,24(241)-dien-3beta-ol + FERRICYTOCHROME-B5 <=> 2 H2O + NAD + 4alpha-formyl-ergosta-7,24(241)-dien-3beta-ol + FERROCYTOCHROME-B5 (rxn22242; gapfilling)